Regulation by IL22 and REG3A of allergic airway inflammation. (Human)
GO-CAM causal activity model. Organism: Homo sapiens.
Gene products: EXTL3, IL22, IL22RA1, IL33, REG3A, STAT3, TSLP

Activities in causal order:
1. cytokine activity, enabled by IL22 [PMID 31311100]
   input: IL22RA1 [PMID 31311100]
   occurs in: extracellular region (part of CD4-positive, alpha-beta T cell) [GO_REF:0000033]
   part of: negative regulation of inflammatory response [GO_REF:0000033]
   directly positively regulates (+) step 2 (IL22RA1 interleukin-22 receptor activity) [PMID 31311100]

2. interleukin-22 receptor activity, enabled by IL22RA1 [PMID 31311100]
   input: STAT3 [PMID 31311100]
   occurs in: plasma membrane (part of epithelial cell of lung) [GO_REF:0000033]
   part of: negative regulation of inflammatory response [GO_REF:0000024]
   indirectly positively regulates (+) step 3 (STAT3 DNA-binding transcription factor activity, RNA polymerase II-specific) [GO_REF:0000024]

3. DNA-binding transcription factor activity, RNA polymerase II-specific, enabled by STAT3 [PMID 17344214]
   input: REG3A [GO_REF:0000024]
   occurs in: nucleus (part of epithelial cell of lung) [GO_REF:0000024]
   part of: negative regulation of inflammatory response [GO_REF:0000024]
   indirectly positively regulates (+) step 4 (REG3A hormone activity) [PMID 17344214]

4. hormone activity, enabled by REG3A [GO_REF:0000024]
   input: EXTL3 [GO_REF:0000024]
   occurs in: extracellular region (part of epithelial cell of lung) [GO_REF:0000024]
   part of: negative regulation of inflammatory response [GO_REF:0000024]
   directly positively regulates (+) step 5 (EXTL3 protein-hormone receptor activity) [GO_REF:0000024]

5. protein-hormone receptor activity, enabled by EXTL3 [GO_REF:0000024]
   occurs in: plasma membrane (part of epithelial cell of lung) [GO_REF:0000024]
   part of: negative regulation of cytokine production involved in inflammatory response (part of negative regulation of inflammatory response) [GO_REF:0000024]
   is causally upstream of, negative effect (-) step 7 (IL33 cytokine activity) [GO_REF:0000024]; step 6 (TSLP cytokine activity) [GO_REF:0000024]

6. cytokine activity, enabled by TSLP [PMID 11418668, PMID 17242164]
   occurs in: extracellular region [PMID 11418668]
   part of: positive regulation of inflammatory response [PMID 17242164]

7. cytokine activity, enabled by IL33 [GO_REF:0000033]
   occurs in: extracellular region [PMID 27830702]
   part of: positive regulation of inflammatory response [GO_REF:0000033]